SynGO synapse annotation of Ten-a
GO-CAM causal activity model. Organism: Drosophila melanogaster.
Rationale: Loss of Teneurin-a reduces the apposition of active zones and neurotransmitter clusters at Drosophila neuromuscular junctions as show in Fig. 2. Fig.3a,c shows that Teneurin-a loss results in microtubule disorganization at the boutons of Drosophila neuromuscular junctions. In agreement with a presynaptic effect, Fig.1 shows that Teneurin-a is presynaptically localized at Drosophila NMJs. 6/11/2017 Pim - Teneurins are transsynaptic adhesion molecules that intracellularly couple to various components of the cytoskeleton.. Experimental description: "Details of Drosophila stocks can be found in Methods."
Gene products: Ten-a

Annotated activities:
1. activity of Ten-a [RNAi, confocal microscopy, electron microscopy, immunodetection assay, knockout: PMID 22426000]
   part of: maintenance of alignment of postsynaptic density and presynaptic active zone [PMID 22426000]